# Ccnt1 (cyclin T1)

Organism: Mus musculus
Source: PhosphoSitePlus regulatory sites

Modified sites with a known effect (4):
- K380 acetylation: GSQKQASkSVPSAKV | function: molecular association, regulation; enzymatic activity, induced | process: transcription, induced | protein binding: BCDIN3 (disrupted); HEXIM1 (disrupted) | note: enhances CDK9/cyclin T1 transcriptional activity, disrupting HEXIM1 and BCDIN3 association | PMID 19387490
- K386 acetylation: SKSVPSAkVSLKEYR | function: molecular association, regulation; enzymatic activity, induced | process: transcription, induced | protein binding: BCDIN3 (disrupted); HEXIM1 (disrupted) | note: enhances CDK9/cyclin T1 transcriptional activity, disrupting HEXIM1 and BCDIN3 association | PMID 19387490
- K390 acetylation: PSAKVSLkEYRAKHA | function: molecular association, regulation; enzymatic activity, induced | process: transcription, induced | protein binding: BCDIN3 (disrupted); HEXIM1 (disrupted) | note: enhances CDK9/cyclin T1 transcriptional activity, disrupting HEXIM1 and BCDIN3 association | PMID 19387490
- K404 acetylation: AEELAAQkRQLENME | function: molecular association, regulation; enzymatic activity, induced | process: transcription, induced | protein binding: BCDIN3 (disrupted); HEXIM1 (disrupted) | note: enhances CDK9/cyclin T1 transcriptional activity, disrupting HEXIM1 and BCDIN3 association | PMID 19387490

Protein type: Cell cycle regulation; Transcription initiation complex
UniProt: Q9QWV9
